Curated chemical-gene interactions, Comparative Toxicogenomics Database
Organism: Rattus norvegicus

Effects on cell and tissue processes:
- the compound metabolite results in increased cell death, in Hepatocytes (PMID 8653807)
- Dithiothreitol inhibits the reaction [the compound metabolite results in increased cell death], in Hepatocytes (PMID 8653807)

Compound: 3',5'-dimethylacetaminophen (MeSH C042524)
